Reactions and enzymes of one metabolic pathway
- long-chain-alcohol O-fatty-acyltransferase (EC 2.3.1.75) [Homo sapiens AWAT1, AWAT2; Mus musculus Awat1, Awat2; Arabidopsis thaliana AT1, AT2, AT3, AT4, AT5, AT6, AT7, At1g34520, At1g34500, At1g34490, At5g51420, WSD10]: long-chain fatty acyl-CoA + long-chain fatty alcohol = coenzyme A + long-chain alcohol--long-chain acyl wax ester
   note: natural substrates, generic
   ids: MetaCyc 2.3.1.75-RXN
- alcohol-forming fatty acyl-CoA reductase (EC 1.2.1.84) [Homo sapiens FAR1, FAR2; Mus musculus Far1, Far2; Arabidopsis thaliana FAR1, FAR2, FAR3, FAR4, FAR5, FAR6, FAR8]: long-chain fatty acyl-CoA + NADPH + H+ = long-chain fatty alcohol + coenzyme A + NADP+
   note: natural substrates, generic
   ids: MetaCyc RXN-9344
Gene names in square brackets are Swiss-Prot proteins with that EC number.

Pathway: wax esters biosynthesis I (MetaCyc pathway; reactions matched in BKMS-react)